Automatic matches of the figure's words to Homo sapiens gene names (unchecked): TNF, CD28, NLRP3

Caption: Simplified schematic of immune receptors that lead to NF-κB signaling and the role of A20 protein in this signaling. Normally, A20 can inhibit either NF-κB directly or the pathway intermediates between the activated immune receptors and NF-κB. When the inhibition is decreased due to haploinsufficiency of A20, NF-κB signaling increases, leading to increased cytokine production, which can result in a feed-forward loop where cytokine receptors that lead to NF-κB are repeatedly activated, therefore increasing downstream effects of NF-κB. Inhibitors of the shown immune receptors (which are HA20 treatment targets) prevent NF-κB signaling, thereby decreasing the pro-inflammatory effects of NF-κB
Paper: Case Report: Exploring the spectrum of A20 haploinsufficiency in children. Sahana Jayaraman, et al. Front Pediatr. 2025;13(NA). PMC12350306, F1
Pathway figure: Simplified schematic of immune receptors that lead to NFKB signaling and the role of A20 protein in this signaling
